FR900359 (part 2 of 2)
Homo sapiens, Comparative Toxicogenomics Database, MeSH C000607068

- ITGA5, ITGAV, ITGB1BP1, ITPR1, ITPR3, JCAD, JOSD1, JRK, KANSL2, KAT14, KAT2B, KAT5, KAT6B, KBTBD12, KCNJ13, KCNK12, KCNK2, KCTD1, KCTD15, KCTD18, KCTD2, KDM7A, KGD4, KHDRBS3, KHNYN, KHSRP, KIAA0319L, KIAA1143, KIAA1191, KIAA1549L, KIAA1958, KIF16B, KIF6, KIF7, KIZ, KLC3, KLF10, KLF13, KLHDC4, KLHL24, KMT2E, KMT5B, KPNA1, KPNA2, KPNA3, KPNA4, KRR1, KSR1, KYAT3, L1CAM, L3MBTL2, L3MBTL3, LAMTOR5, LARP1B, LARP6, LAS1L, LAT2, LCA5, LDAH, LDB1, LDLRAP1, LENG1, LEO1, LIN28B, LIN37, LIN52, LIN7A, LPIN1, LPIN3, LPXN, LRIG1, LRP1, LRPAP1, LSM11, LSM12, LTAP1, LUC7L3, LYSMD2, LYSMD3, LZTS2, M6PR, MACF1, MAGEA10, MAGED1, MAGEH1, MALT1, MAN2A2, MAN2C1, MAP2K6, MAP3K11, MAP3K21, MAP3K4, MAPKAP1, MAPRE3, MARCHF7, MARF1, MARS1, MAST1, MAST3, MAST4, MATK, MAX, MBD5, MBD6, MBOAT2, MBTD1, MCM4, MCM6, MCOLN2, MCOLN3, MDFIC, MDH2, MDN1, MEAK7, MED13, MED15, MED9, MEGF10, MEGF8, MEIS1, METTL16, MEX3A, MEX3C, MFAP1, MFAP3L, MFSD11, MGME1, MID2, MIER2, MIGA2, MINAR1, MLH3, MLLT1, MLLT10, MLLT6, MMACHC, MME, MMP15, MOB1B, MON1A, MON1B, MOSPD2, MPHOSPH9, MPND, MPP2, MPST, MRGBP, MRPL1, MRPL43, MRPS18B (PMID 37730182)
- MS4A14, MSL3B, MSN, MTCH1, MTFR1, MTFR1L, MTG2, MTMR11, MTMR3, MTPN, MTX3, MUC16, MUS81, MVP, MXRA8, MYC, MYEF2, MYH9, MYL6, MYO15B, MYOF, MYPOP, MYRIP, MZT2B, N4BP2, NAA11, NAA15, NAF1, NAGK, NAP1L1, NARS1, NBAS, NCAPG, NCKIPSD, NCOA3, NCOA5, NCOA6, NDUFAF8, NDUFB4, NDUFB9, NEB, NECTIN1, NEDD4, NEFL, NEFM, NELFB, NEXN, NFATC2, NFKB2, NFKBIL1, NFXL1, NFYA, NGFR, NKAPD1, NKTR, NKX2-4, NKX6-1, NME2P1, NME6, NMT2, NOB1, NOL4L, NOL7, NOL9, NPAS3, NPR3, NR2C1, NR2F6, NRAS, NRBP1, NRCAM, NRM, NSF, NSL1, NSMCE4A, NSUN2, NSUN4, NT5C, NUBP1, NUCB1, NUCB2, NUDC, NUDCD1, NUF2, NUP160, NUP54, OBSL1, OCA2, OCIAD1, OPHN1, OPLAH, ORAI2, OSTM1, OTUB1, OTUD3, P2RX4, PACC1, PADI4, PAF1, PAFAH1B1, PAFAH1B2, PAGR1, PALM3, PAM, PAN3, PANK1, PAPOLG, PARD3B, PARD6A, PARP1, PARP10, PATJ, PAWR, PAX3, PAXBP1, PBDC1, PCDH1, PCGF6, PCMTD1, PCNX1, PDE12, PDE4B, PDE4D, PDE7A, PDHA1, PDHX, PDIA6, PDZRN3, PEBP1, PEG3, PELO, PER3, PEX16, PFDN4, PFKP, PGK1, PGM1, PGM2, PGM2L1, PGM5, PGRMC1, PGRMC2, PHAX, PHB1, PHB2, PHC1, PHF12, PHF2, PHF20L1, PHF5A (PMID 37730182)
- PI4K2B, PIEZO2, PIGG, PITX2, PKD1, PKD1L1, PKD2, PKNOX1, PLCD1, PLCD3, PLCG2, PLCH1, PLCL2, PLEKHA4, PLEKHG5, PLEKHG7, PLEKHN1, PLPP2, PLPP6, PLPP7, PLXNC1, PMEL, PMPCB, PMS2CL, PNKP, PNMA3, PNPLA2, PNRC1, POLE4, POLR1A, POLR1D, POLR2C, POMT2, POP5, POU3F2, PPAN, PPARGC1A, PPID, PPIG, PPIL4, PPM1J, PPME1, PPP1CB, PPP1CC, PPP1R12C, PPP1R14C, PPP1R16A, PPP1R37, PPP1R3E, PPP1R7, PPP2R1A, PPP2R5A, PPP2R5E, PPP4R3A, PPP6R1, PPP6R2, PRDM10, PRDM15, PREX1, PRF1, PRKAB1, PRKAB2, PRKACA, PRKACB, PRKAR2A, PRKCB, PRKDC, PRKG1, PRKRIP1, PRMT6, PRPF3, PRPF31, PRPF38A, PRPF40A, PRP4K, PRPF6, PRR36, PSD, PSEN1, PSEN2, PSMA1, PSMA2, PSMA3, PSMB10, PSMC1, PSMC3, PSMD1, PSMD3, PSMD4, PSME4, PTBP1, PTBP3, PTDSS2, PTGES3, PTMS, PTOV1, PTPN21, PTPRK, PTPRS, PTRH2, PTS, PUF60, PURA, PURB, PUS7, PWP2, PXK, PYCR1, PYGO2, QRFPR, QSER1, RAB10, RAB11FIP2, RAB12, RAB14, RAB29, RAB31, RAB35, RAB3D, RAB6D, RAB7B, RAB8B, RAD23A, RAD50, RAF1, RALA, RALGPS2, RAMAC, RANBP10, RANBP9, RAP1B, RAP2B, RAPGEF1, RASIP1, RASSF9, RBBP4, RBM10, RBM12, RBM17, RBM20, RBM23, RBM26, RBM4, RBMX2, RBMXL3, RBSN, RCC1, RCC2, RCN1, RCOR1 (PMID 37730182)
- RCOR3, REEP3, RELCH, RELT, RENBP, REPS2, REST, REXO1, RFFL, RFLNB, RFX1, RHOBTB1, RIC8A, RIC8B, RILP, RIN1, RING1, RIOK1, RIPOR1, RLIM, RMDN3, RMI1, RNF123, RNF14, RNF17, RNF185, RNF2, RNF20, RNF220, RNF31, RNF34, RNPC3, RNPEP, RNPS1, RO60, ROBO1, RPIA, RPL11, RPL18A, RPL22L1, RPL23A, RPL26, RPL37, RPL7A, RPLP0, RPN1, RPRD1A, RPRD1B, RPS13, RPS17, RPS29, RPS3A, RPS6KC1, RPS7, RPS8, RRBP1, RTCB, RTEL1, RTKN, RUNDC1, RUNX3, RWDD2B, RYBP, S100A13, S100PBP, S1PR2, SAC3D1, SAFB, SALL1, SALL2, SAMD1, SAMD4A, SAMM50, SAP30, SAP30BP, SAP30L, SARNP, SATB2, SAXO4, SBNO2, SCAF8, SCAMP1, SCAMP2, SCMH1, SCYL1, SDAD1, SDC1, SDC2, SDCCAG8, SDE2, SDK2, SEC13, SEC22B, SEC24B, SEH1L, SELENON, SEMA6B, SENP3, SENP6, SEPHS2, SEPTIN2, SEPTIN5, SEPTIN6, SETBP1, SF1, SF3A1, SF3A3, SF3B1, SF3B3, SGK3, SGPL1, SGTB, SH2B2, SH2B3, SH3BP1, MNMIP1, SH3TC2, SHCBP1, SHFL, SHMT2, SHTN1, SIDT2, SIMC1, SIRT1, SIRT6, SIX4, SKA2, SKIL, SKP1, SLC10A7, SLC12A8, SLC12A9, SLC15A4, SLC16A3, SLC18B1, SLC23A2, SLC25A1, SLC25A20, SLC25A46, SLC25A5, SLC26A11, SLC26A6, SLC27A1, SLC27A3, SLC29A4, SLC30A1, SLC35F6, SLC35H1, SLC38A2, SLC38A6 (PMID 37730182)
- SLC3A2, SLC44A1, SLC44A3, SLC45A2, SLC4A7, SLC66A2, SLC6A17, SLC7A6, SLC8A1, SLC9A8, SLC9A9, SLIRP, SMAD2, SMAP2, SMARCA2, SMARCAL1, SMARCD3, SMC1A, SMC3, SMC4, SMC5, SMC6, SMCHD1, SMG1, SNAPC4, SND1, SNRNP200, SNRNP27, SNRPA, SNRPA1, SNRPD2, SNRPF, SNTA1, SNTB1, SNU13, SNX1, SNX11, SNX12, SNX16, SNX19, SNX24, SNX29, SNX29P2, SNX33, SNX9, SOBP, SOD1, SORBS3, SOX10, SOX5, SOX6, SP1, SP110, SP3, SP4, SPAG5, SPAST, SPATA6, SPEG, SPG21, SPINDOC, SPPL2B, SPRYD3, SPTAN1, SRBD1, SRF, SRGAP3, SRP68, SRP72, SRPRA, SRRM1, SRSF1, SRSF10, SRSF11, SRSF12, SRSF2, SRSF3, SRSF4, SRSF5, SRSF7, SRSF8, SRSF9, SRY, SSBP4, STAG2, STAMBP, STARD13, STARD3NL, STAT1, STBD1, STIP1, STK11, STK25, STK26, STK3, STK38, STK39, STOM, STOML2, STRAP, STRIP2, STRN3, STUM, STX12, STX4, STXBP5, SUCLA2, SUGP1, SUGP2, SUPT6H, SUPV3L1, SURF2, SUSD5, SYNC, SYNE1, SYNE2, SYNGR2, SYNPO2, SYTL4, TAB3, TADA2A, TADA3, TAF10, TAF12, TAF1A, TAF1C, TAF2, TAF4B, TAF5L, TAF6, TAF6L, TAF7, TAF9, TAMALIN, TAX1BP3, TBC1D17, TBC1D23, TBCK, TBKBP1, FYRD1, FASTKD4, TBX1, TBX3, TBXA2R, TEAD3, TESK1, TESK2, TEX11, TEX14, TEX28 (PMID 37730182)
- TFAM, TFAP4, TFB1M, TFE3, TFIP11, TFPT, TGFBR1, TGFBR2, TGOLN2, THAP12, THOC1, THOC6, THRA, THUMPD1, THUMPD3, TIFA, TIMM44, TIMM8A, TIMM8B, TIPIN, TJP3, TKT, TLE1, TLE2, TLE4, TLE5, TMCC1, TMEM106B, TMEM11, TMEM115, TMEM132A, TMEM134, TMEM163, TMEM164, TMEM168, TMEM184B, TMEM184C, TMEM192, TMEM266, TMEM44, TMEM63A, TMEM63B, TMEM87A, TMEM87B, TMOD3, TMX4, TNFRSF21, TNK2, TNNT2, TNPO2, TOMM22, TONSL, TP53INP1, TP53RK, TPBG, TPCN1, TPMT, TRA2B, TRAK1, TRAP1, TRAPPC10, TRERF1, TRIM2, TRIM3, TRIM56, TRIM9, TRIP10, TRMT1, TRMT10C, TRMT2A, TRMT5, TRPT1, TRPV2, TRRAP, TSC22D2, TSEN2, TSFM, TSSC4, TTBK2, TTC1, TTC3, TTC33, TTC7A, TTYH3, TUBA1C, TUBB4A, TULP3, TXLNG, TYRP1, TYSND1, TYW3, U2AF2, UBA2, UBA5, UBAC1, UBB, UBE2J1, UBE2V1, UBL4A, UBL7, UBN1, UBN2, UBR1, UBXN2B, UBXN7, UCK1, UFL1, UGP2, ULK3, UNC13B, UNC93B1, UNK, UNKL, UPF2, UPF3B, UQCRC1, UQCRC2, UQCRFS1P1, USF1, USP11, USP13, USP16, USP28, USP31, USP39, USP48, USP7, UTP18, UTP20, UTP3, UTP6, UTY, UVSSA, VAMP2, VAMP4, VAMP7, VAMP8, VANGL1, VARS2, VAV2, VCP, VDAC1, VDAC2, VDAC3, VEPH1, VIRMA, VPS11, VPS13B, VPS18, VPS26A (PMID 37730182)
- VPS4A, VPS4B, VPS72, VRK1, VTI1A, VWA8, WARS1, WASF1, WBP1, WBP11, WBP1L, WBP4, WDR12, WDR36, WDR46, WDR59, WDR7, WDR70, WDR74, WDR77, WDR82, WDR91, WDTC1, WIPF3, WNT10A, WWP1, WWP2, WWTR1, XPC, XRCC5, XRCC6, YKT6, YOD1, YWHAE, YWHAG, YWHAQ, YWHAZ, ZBTB1, ZBTB10, ZBTB14, ZBTB17, ZBTB22, ZBTB26, ZBTB3, ZBTB34, ZBTB38, ZBTB40, ZBTB42, ZBTB44, ZBTB7A, ZC3H15, ZC3H6, ZC3H7B, ZCCHC17, ZCCHC2, ZCRB1, ZDHHC18, ZDHHC20, ZDHHC4, ZEB2, ZFP91, ZFPM1, ZFYVE16, ZFYVE28, ZHX2, ZHX3, ZKSCAN4, ZKSCAN8, ZMYM2, ZNF148, ZNF185, ZNF2, ZNF219, ZNF24, ZNF263, ZNF264, ZNF276, ZNF280B, ZNF281, ZNF282, ZNF316, ZNF34, ZNF350, ZNF358, ZNF385A, ZNF407, ZNF408, ZNF410, ZNF444, ZNF451, ZNF468, ZNF512B, ZNF513, ZNF532, ZNF542P, ZNF589, ZNF592, ZNF614, ZNF618, ZNF630, ZNF639, ZNF652, ZNF655, ZNF703, ZNF71, ZNF721, ZNF728, ZNF740, ZNF775, ZNF784, ZNF804B, ZNF830, ZNF839, ZNF875, ZRANB1, ZRSR2, ZRSR2P1, ZSCAN20, ZSCAN29, ZSCAN32, ZSCAN5A (PMID 37730182)

FR900359 results in decreased phosphorylation of protein:
- ABCC5, ABCD3, ABL2, ABRAXAS2, ACACA, ACOX1, ADAM15, ADAM22, ADCY3, ADD2, ADGRG1, ADGRG6, ADNP2, ADRB2, ADRM1, AFAP1L2, AGAP1, AGO2, AIMP2, AJUBA, AK2, AKAP10, AKAP19, ALMS1, ALYREF, AMBRA1, ANAPC5, ANKRD13D, ANKRD34A, ANKRD34B, ANKRD52, ANKZF1, ANO5, APBB1, APEH, APEX1, API5, APIP, AQR, ARAP3, ARFGAP2, ARFGAP3, ARFIP1, ARHGAP11A, ARHGAP22, ARHGAP26, ARHGAP28, ARHGAP32, ARHGAP42, ARHGAP45, ARHGDIA, ARHGEF26, ARL6IP6, ARPC1B, ARPP19, ASPH, ATAD1, ATF4, ATF6, ATG4C, ATP13A1, ATRIP, AUP1, AXIN1, BACH1, BAHCC1, BCAN, BCAP29, BCAR1, BCORL1, BEGAIN, BET1, BIRC7, BLM, BLOC1S1, BLOC1S5, BMF, BOP1, BORCS5, BORCS7, BRME1, BRMS1, BRMS1L, BTBD7, BUB1, BUB1B, PRMT2IP, C2CD4D, C6orf47, C8orf33, C9orf40, CA14, CAD, CAMKK1, CAMKK2, CAMSAP1, CAMSAP3, CAPRIN2, CAPZA1, CARD10, CAVIN1, CBL, CBX6, CCDC106, CCDC117, CCDC137, CCDC138, CCDC14, CCDC28B, CCDC6, CCDC71, CCDC8, CCDC83, CCDC93, CCNB2, CCNE1, CCNE2, CCNT2, CCP110, CCPG1, CCT2, CCT3, CD46, CD99L2, CDAN1, CDC14A, CDC20, CDC25B, CDC27, CDC40, CDC42SE1, CDC7, CDC73, CDIP1, CDK16, CDK17, CDK2, CDK5R1, CDKN1A, CDKN2AIP, CDS2, CDT1, CENPN, CENPT, CEP135, CEP295, CEP295NL, CEP43, CEP57, CEP76 (PMID 37730182)
- CHEK1, CHFR, CHPF2, CHRAC1, CIAPIN1, CIBAR1, CIRBP, CIT, CKAP2L, CLCN3, CLEC16A, CLIC1, CLK1, CLNS1A, CMTM3, CMTM4, CNNM4, COG1, COL19A1, COQ10B, CORO7, CPAP, CPSF2, CREB3L2, CRK, CRTAP, CSDE1, CSNK1A1, CSNK1E, CSNK2B, CSPG4, CTDSP2, CTDSPL, CTDSPL2, CTNS, CTPS1, CTTN, CTTNBP2NL, CUL9, CWF19L2, CXorf38, CYP2U1, DAAM1, DAAM2, DAB2, DAB2IP, DACT3, DAGLA, DAP, DARS2, DBF4B, DBNDD1, DBP, DBR1, DCBLD2, DCK, DCLRE1A, DCP2, DCTN1, DCUN1D3, DCUN1D4, DDR2, DDX1, DDX17, DDX18, DDX5, DDX52, DENND2A, DEPDC1, DEPDC1B, DGKD, DGKH, DGKK, DHRS2, DHX38, DHX57, DIAPH1, DIAPH3, DICER1, DISC1, DLGAP5, DMWD, DNAH17, DNAJA1, DNAJC19, DNAJC30, DNHD1, DNM1L, DNMT1, DOP1B, DPM1, DPYSL3, DSG2, DTNB, DTX3L, DUSP16, DUSP9, DYNC1LI2, DYNC2I1, E2F1, E2F5, E2F7, EDF1, EEF1AKMT1, EEF1G, EEF2, EFHD2, EFNB1, EHBP1L1, EHD1, EHD4, EHMT2, EIF2AK2, EIF2AK4, EIF4A3, EIF4B, EIF4EBP2, EIF4ENIF1, EIF4H, EIF6, EIPR1, ELAC2, ELOA, ELOVL5, ELP1, EMCN, ENO3, ENTR1, EP400P1, EPHB4, EPS8, EPS8L2, ERG, ESPL1, ETV3, EYA3, F11R, FAAP100, FAM110A, FAM110B, FAM114A2, FAM135A, FAM156A, FAM161A, FAM174C, FAM178B, FAM219B, FAM53B, FAM53C, SACK1G (PMID 37730182)
- TSLIG3A, FAN1, FANCE, FANCM, FBF1, FBL, FBXL7, FBXO28, FBXW5, FER, FEZ2, FGD4, FGD6, FHOD1, FKBP3, FLVCR1, FLYWCH1, FLYWCH2, FMNL1, FOXA1, FOXM1, FRMD3, FSAF1, FTSJ1, FUNDC2, FZD9, FZR1, GABPA, GAGE4, GAL, GALNT7, GAREM1, GAS2L3, GAS7, GATA2, GCC2, GCLC, GGA3, GGCX, GGT7, GIPC1, GJA1, GJA3, GJB1, GLCE, GLI2, GLYR1, GNG5, GNL3L, GOLGA1, GOLGA2, GPATCH11, GPBP1, GPBP1L1, GPCPD1, GPR137, GPR161, GPRASP2, GPRC5B, GRID2, GRIPAP1, GRK3, GSK3B, GTF3A, H1-0, H1-10, H1-2, H1-3, H1-4, HACD3, HAT1, HAUS8, HDAC6, HDAC9, HEATR3, HEATR5A, HEATR5B, HELB, HELLS, HELZ2, HGSNAT, HIPK1, HIVEP1, HIVEP2, HLX, HOOK1, HOXD1, HPS4, HSF4, HSPA12A, HSPB2, HYPK, ID4, IER3, IFT140, IGF2R, IL36R, ILDR2, ILK, ILRUN, INAVA, ING5, INO80C, INPP4A, INTS5, INTS9, INTU, IQCB1, IQGAP1, IQGAP2, IREB2, ISCU, ISL2, ITGA7, ITGB3BP, ITPKB, ITPRID1, ITPRIPL2, IVNS1ABP, JADE2, JAM3, JPT2, KALRN, KATNA1, KATNB1, KATNBL1, KATNIP, KCNH1, KCTD21, KDM5C, KIAA0753, KIF14, KIF18B, KIF20B, KIF22, KIF26A, KIF26B, KIF5B, KIFAP3, KIRREL1, KNL1, KNSTRN, KRTCAP2, LAP3, LEMD1, LENG8, LIMK2, LIN28A, LNP1, LNPEP (PMID 37730182)
- LPAR3, LPP, LRCH3, LRFN4, LRMDA, LRP12, LRRC1, LRRC45, LRRC59, LSG1, LTV1, LZTS3, MACIR, MACO1, MAD1L1, MAF1, MAGI3, MANSC1, MAP2K2, MAP4K5, MAP7, MAPK1, MAPK1IP1L, MAPK6, MAPRE1, MAPRE2, MAPT, MARCKS, MAST2, MAVS, MBD4, MBIP, MCF2L, MCM10, MCM9, MCPH1, MCRIP1, MCTP1, MDM2, MEF2C, MELK, MEN1, METAP2, METTL13, MEX3D, MFHAS1, MGAT4A, MGRN1, MIER3, MINDY1, MINDY2, MIS18A, MKNK2, MLLT3, MMGT1, MNX1, MOB4, MON2, MORF4L2, MOV10, MPG, MPV17L2, MREG, MRPS15, MRTFB, MSANTD4, MSI1, MSL2, MTCL1, MTFR2, MTMR12, MTMR14, MTO1, MTSS1, MTUS1, MUTYH, MYBL1, MYD88, MYL6B, MYRF, MZT2A, NAA10, NAB2, NACC1, NAPG, NAPRT, NBR1, NCAPD3, NCAPH, NCAPH2, NCBP1, NCK2, NECAP2, NECTIN2, NEDD9, NEK4, NEMF, NEU3, NEURL4, NFATC3, NFIL3, NISCH, NKD2, NME1, NMNAT1, NOP58, NOP9, NOTCH1, NOX5, NPDC1, NR4A1, NRBF2, NRF1, NRIP1, NSD2, NT5C2, NTHL1, NUMBL, NUP188, NUP42, NXF1, ODAD4, OFD1, OIP5, OLFML3, OR10AC1, ORAI1, ORC1, ORC2, ORC6, OSBPL6, OXSM, OXSR1, P2RX7, PAK1IP1, PALD1, PALLD, PAN2, PAPOLA, PARP2, PASK, PATZ1, PBK, PCBP1, PCLAF, PCLO, PCYT1A, PDCD11, PDCL, PDE3A (PMID 37730182)
- PDLIM7, PER1, PEX1, PEX10, PEX14, PFKFB3, PFKM, PFN1, PGBD1, PGM3, PHAF1, PHF13, PHKA1, PHLDA2, PHLDB3, PHYHIPL, PIAS2, PIMREG, PINX1, PIP4K2B, PIP4P1, PIP5K1A, PIP5K1C, PITPNB, PJA2, PLCB2, PLCB4, PLD1, PLEKHA1, PLEKHA2, PLEKHA3, PLEKHH3, PLEKHM2, PLIN3, PLK1, PLPP3, PMPCA, PNPLA8, PNPO, PODXL2, POLA1, POLD3, POLE, POLE3, POLR1G, POLR3G, PPARGC1B, PPIE, PPP1CA, PPP1R14A, PPP1R16B, PPP2R3A, PPP2R5C, PPP4R3B, PQBP1, PRC1, PRICKLE3, PRKAG2, PRKAR1A, PRKCG, PRKD2, PROSER1, PRPF4, PRPSAP2, PRR14, PRR14L, PRR5, PRRT4, PRXL2C, PSMA4, PSMA5, PSME2, PSMF1, PTCD3, PTH1R, PTP4A1, PTPDC1, PTPN14, PTPN2, PTPRG, PTPRJ, PYCR2, PYGO1, PYM1, QARS1, QSOX2, RAB13, RAB18, RAB22A, RAB3IL1, RAB5C, RABGGTA, RACK1, RAD23B, RAN, RANGAP1, RAP1GAP, RAP1GAP2, RAP2A, RASA3, RASSF2, RBBP8, RBL1, RBM3, RBM41, RBM7, RCOR2, RDX, REC8, RECQL, RECQL4, REEP6, REV1, RFC3, RFTN1, RFTN2, RGL1, RGL2, RGS1, RGS10, RGS14, RHBDF1, RIC1, RILPL1, RIPK2, RITA1, RLIG1, RMDN2, RNASEH1, RNF13, RNF19A, RNF25, RNF4, RPAIN, RPAP1, RPGR, RPL13, RPL17, RPL18, RPL28, RPL29, RPL31, RPL4, RPP30, RPS14, RPS2, RPS27A, RPS28, RPS5, RPS6 (PMID 37730182)
- RPS6KA4, RPS6KB1, RPS6KB2, RRAS2, RRM2, RRM2B, RRN3, RRP36, RSBN1L, RTF1, RTN3, RUSC2, S100A11, SART3, SAV1, SBDS, SBNO1, SCAMP4, SCAPER, SCARB1, SCYL2, SDC3, SEC23IP, SEC61B, SELENOS, SEMA4D, SEMA6D, SENP1, SENP7, SERINC1, SERINC3, SF3A2, SFT2D2, SGK1, SGO2, SGPP1, SGTA, SH3PXD2B, SHOC2, SHPRH, SHROOM3, SIK2, SKP2, SLBP, SLC12A2, SLC16A6, SLC19A1, SLC19A3, SLC20A1, SLC2A13, SLC33A1, SLC35B2, SLC35E1, SLC35G2, SLC38A1, SLC39A14, SLC39A6, SLC41A3, SLC49A4, SLC7A11, SLC7A5, SLC9A1, SLCO4A1, SLU7, SLX4IP, SMARCA1, SMIM13, SMNDC1, SMTN, SNAPIN, SNRK, SNRPC, SNX14, SNX18, SNX2, SNX4, SOAT1, SOCS6, SOX9, SPAG1, SPAG7, SPATA13, SPATA2, SPATA31E1, SPDL1, SPIDR, SPIRE2, SPNS1, SPRED2, SPRY2, SPTBN1, SPTBN2, SRP19, SSR1, SSR3, STAU1, STAU2, STK10, STK17A, STK4, STON1, STRN4, STX16, STX17, STX18, STX3, STX8, STXBP4, SUCO, SUGT1, SUN1, SUPT20H, SUPT5H, SUV39H1, SUV39H2, SWAP70, TAB2, TACC2, TAF1D, TANC2, TANK, TARBP2, TATDN2, TBC1D22A, TBC1D22B, TBC1D24, TBC1D25, TCEA1, TCEANC2, TCF19, TCF3, TCF7, TDP1, TDRD7, TEAD1, TEDC1, TELO2, TENT2, TEPSIN, TERF1, TERF2, TERF2IP, TEX10, TFDP1, THEMIS2, TIAM2, TIGAR, TK1, TMEM176B, TMEM184A (PMID 37730182)
- TMEM230, TMEM237, TMEM245, TMEM9, TNFRSF14, TNFRSF19, TNFRSF8, TNS1, TOM1L1, TOMM34, TOPBP1, TOR1AIP2, TP53I11, TPD52, TPRN, TRAK2, TRAM1, TRAM2, TRAPPC12, TRAPPC9, TREX1, TRIM25, TRIOBP, TRIP6, TRIT1, TROAP, TSC1, TSR3, TTF2, TTK, TUB, TUT1, TXLNA, TXNDC9, TXNRD3, TYK2, TYMS, UBAP2, UBAP2L, UBE3C, UBTD1, UBXN1, UBXN4, ULK2, UMPS, UNG, URGCP, USB1, USF2, USO1, USP1, USP33, USP35, USP40, USP45, UTP11, VAC14, VAPA, VAPB, VGLL4, VPS53, VPS8, VRK2, WASF2, WASF3, WASHC2C, WASL, WDFY1, WDHD1, WDR11, WDR17, WDR20, WDR26, WDR3, WDR47, WDR55, WEE1, WFS1, WHRN, WIPI2, WRN, WWC3, YBX3, YJU2B, YTHDF1, YTHDF3, ZBED4, ZBED5, ZBED6, ZBTB11, ZBTB48, ZC3H3, ZC3H7A, ZCCHC7, ZDHHC14, ZEB1, ZFAND3, ZFP36L2, ZFYVE21, ZKSCAN1, ZKSCAN5, ZNF217, ZNF22, ZNF267, ZNF335, ZNF479, ZNF507, ZNF518A, ZNF574, ZNF581, ZNF629, ZNF672, ZNF697, ZNF711, ZNHIT3, ZNHIT6, ZSWIM8, ZXDC (PMID 37730182)

FR900359 results in decreased expression of protein:
- PFKFB2 (PMID 37730182)

Interactions in context:
- FR900359 inhibits the reaction [Thrombin results in increased expression of CHST11 mRNA] (PMID 36430902)
- FR900359 inhibits the reaction [Thrombin results in increased expression of CHSY1 mRNA] (PMID 36430902)
- FR900359 inhibits the reaction [[GPER1 protein co-treated with Estradiol] results in increased phosphorylation of MAPK1 protein] (PMID 37372083)
- FR900359 inhibits the reaction [[GPER1 protein co-treated with Estradiol] results in increased phosphorylation of MAPK3 protein] (PMID 37372083)
- FR900359 inhibits the reaction [Thrombin results in increased phosphorylation of MAPK1 protein] (PMID 36430902)
- FR900359 inhibits the reaction [Thrombin results in increased phosphorylation of MAPK3 protein] (PMID 36430902)
- FR900359 inhibits the reaction [Thrombin results in increased phosphorylation of SMAD2 protein] (PMID 36430902)

Effects on cell and tissue processes:
- FR900359 inhibits the reaction [[Thrombin affects cellular calcium ion homeostasis] which results in increased transport of Calcium], in Saphenous Vein, Myocytes, Smooth Muscle, Cells, Cultured, Intracellular Space (PMID 36430902)
- FR900359 inhibits the reaction [Glucose results in increased glycolytic process], in Eye, Cell Line, Tumor (PMID 37730182)
